Candidate Homo sapiens genes, from OCR of the figure and alias matching: IGF1, IGF1R, AKT2, AKT1

Caption: Circulating IGF-1 from multiple sources (bone, tumor cells, adipocytes, etc.) binds to IGF-1R, which leads to downstream activation of Akt and suppression of apoptosis. BMS-754807 inhibits IGF-1R phosphorylation and thus leads to partial inhibition of Akt1 and Akt2. While Akt2 phosphorylation is Src independent, Akt1 phosphorylation is also Src mediated, so full blockade is dependent on dual inhibition of Src and IGF-1R. Activation of IGF-1R, but also of many other cell surface receptors (integrins, vascular endothelial growth factor-receptor [VEGF-R], Axl, c-Met, etc.), involves Src activation, which increases PCa cell motility, migration, and invasion. Dasatinib inhibits Src phosphorylation, thereby decreasing invasive/migratory properties of PCa cells. Since Akt is activated by both IGF-1R and Src, blockade of either pathway alone will only partially inhibit Akt phosphorylation, whereas the dual blockade almost completely abrogates Akt phosphorylation. FAK: focal adhesion kinase.
Paper: Combined Inhibition of IGF-1R/IR and Src Family Kinases Enhances Antitumor Effects in Prostate Cancer by Decreasing Activated Survival Pathways. Farshid Dayyani, et al. PLoS One. 2012;7(12):e51189. PMC3530555, F5
Pathway figure: Combined Inhibition of IGF-1R/IR and Src Family Kinases Enhances Antitumor Effects in Prostate Cancer by Decreasing Activated Survival Pathways
